Variant: DSG3 mutation
KEGG variant 1830v1, Homo sapiens
Type: Loss of function
Gene: DSG3  desmoglein-3 preproprotein

Variations
  mutaitons; OmimVar: 169615

Networks
  Cornified envelope formation (nt06545)
  Cadherin signaling (nt06549)

Diseases
  Acantholytic blistering of the oral and laryngeal mucosa (H02648)

References
  Kim JH et al. A Homozygous Nonsense Mutation in the DSG3 Gene Causes Acantholytic Blisters in the Oral and Laryngeal Mucosa. J Invest Dermatol 139:1187-1190 (2019) PMID:30528827
